MNXR104705: Triacylglycerol acylhydrolase (18:1(9Z)/18:1(9Z)/18:3(5Z,9Z,12Z))

Reaction: 1,2-Diacyl-sn-glycerol (1,2-di-(9Z)-octadecenoyl, 18:1(9Z)/18:1(9Z)) (MNXM145565) + Pinolenic acid (18:3(5Z,9Z,12Z)) (MNXM145797) = Triacylglycerol (18:1(9Z)/18:1(9Z)/18:3(5Z,9Z,12Z)) (MNXM146649) + H2O (WATER)
Not balanced or not checked.

The same reaction in each source database:
- BiGG TAGAH1819Z1819Z1835Z9Z12Z (Triacylglycerol acylhydrolase (18:1(9Z)/18:1(9Z)/18:3(5Z,9Z,12Z))): H+ + 1,2-Diacyl-sn-glycerol (1,2-di-(9Z)-octadecenoyl, 18:1(9Z)/18:1(9Z)) + Pinolenic acid (18:3(5Z,9Z,12Z)) = H2O H2O + Triacylglycerol (18:1(9Z)/18:1(9Z)/18:3(5Z,9Z,12Z))
- ModelSEED rxn35133 (triacylglycerol acylhydrolase (18:1(9Z)/18:1(9Z)/18:3(5Z,9Z,12Z)); R_TAGAH1819Z1819Z1835Z9Z12Z): H2O + Triacylglycerol (18:1(9Z)/18:1(9Z)/18:3(5Z,9Z,12Z)) = H+ + 1,2-Diacyl-sn-glycerol (1,2-di-(9Z)-octadecenoyl, 18:1(9Z)/18:1(9Z)) + pinolenic acid (18:3(5Z,9Z,12Z))
